MNXR132864: cytokinin dehydrogenase

Reaction: Reduced acceptor + 3-methyl-2-butenal + adenine = phylloquinone + N(6)-dimethylallyladenine + H2O
Not balanced or not checked.
EC numbers: 1.5.99.12 (cytokinin dehydrogenase)

The same reaction in each source database:
- SABIO-RK 6666: H2O + Phylloquinone + N6-(delta2-Isopentenyl)-adenine = Adenine + Reduced acceptor + 3-Methylbut-2-enal
